Participants:
- [2-(trimethylamino)ethyl]phosphonate [[2-(trimethylamino)ethyl]phosphonate zwitterion]: CHEBI:149625; formula C5H14NO3P, charge 0; SMILES C[N+](C)(C)CCP(=O)([O-])O
- 2-oxoglutarate [2-oxoglutarate(2−)]: CHEBI:16810; formula C5H4O5, charge -2; SMILES O=C([O-])CCC(=O)C(=O)[O-]
- O2 [dioxygen]: CHEBI:15379; formula O2, charge 0; SMILES O=O
- 2-(trimethylamino)-vinylphosphonate [2-(trimethylamino)-vinylphosphonate zwitterion]: CHEBI:228268; formula C5H12NO3P, charge 0; SMILES C[N+](C)(C)/C=C/P(=O)([O-])O
- succinate [succinate(2−)]: CHEBI:30031; formula C4H4O4, charge -2; SMILES O=C([O-])CCC(=O)[O-]
- CO2 [carbon dioxide]: CHEBI:16526; formula CO2, charge 0; SMILES O=C=O
- H2O [water]: CHEBI:15377; formula H2O, charge 0; SMILES O
Reaction SMILES (left to right): C[N+](C)(C)CCP(=O)([O-])O.O=C([O-])CCC(=O)C(=O)[O-].O=O>>C[N+](C)(C)/C=C/P(=O)([O-])O.O=C([O-])CCC(=O)[O-].O=C=O.[H]O[H]
Status: approved, chemically balanced.

Enzymes curated in Swiss-Prot (1 proteins, 1 organisms):
- Streptomyces lavendulae: dfmD, Methyldehydrofosmidomycin synthase (P0DY69; physiological direction left-to-right; experimental; PMID:35588368, PMID:40480968)

Literature: PMID:35588368, PMID:40480968

These participants make up RHEA:78295: [2-(trimethylamino)ethyl]phosphonate + 2-oxoglutarate + O2 = 2-(trimethylamino)-vinylphosphonate + succinate + CO2 + H2O
